CHRM3-PLCB3 complex
Homo sapiens, CORUM

Functions: G protein-coupled receptor signaling pathway; G protein-coupled acetylcholine receptor signaling pathway
Drugs: Both expressed and endogenous M3R interacted with PLCbeta in coimmunoprecipitation experiments. Stimulation of M3R with carbachol significantly increased this association (PMID: 24596086).
Cell line: HEK293 cells
Purification: coimmunoprecipitation; gst pull down
Reference: PMID 24596086

Subunits (2):
- CHRM3 (cholinergic receptor muscarinic 3): Muscarinic acetylcholine receptor M3
- PLCB3 (phospholipase C beta 3): 1-phosphatidylinositol 4,5-bisphosphate phosphodiesterase beta-3
